Organism: Brucella canis (strain ATCC 23365 / NCTC 10854 / RM-666)

Member: Phosphatidylglycerol--prolipoprotein diacylglyceryl transferase, gene lgt (BCAN_A1565), UniProt A9M6J4, EC 2.5.1.145
  L-cysteinyl-[prolipoprotein] + a 1,2-diacyl-sn-glycero-3-phospho-(1'-sn-glycerol) = an S-1,2-diacyl-sn-glyceryl-L-cysteinyl-[prolipoprotein] + sn-glycerol 1-phosphate + H(+) [RHEA:56712]
  Location: Cell inner membrane; Multi-pass membrane protein
  Evidence for the pathway: by sequence model

Pathway: lipoprotein biosynthesis (diacylglyceryl transfer) (protein modification) in Brucella canis (strain ATCC 23365 / NCTC 10854 / RM-666).
